MNXR150499: 7-hydroxymethyl chlorophyll a reductase

Reaction: 7(1)-hydroxychlorophyll a (MNXM1107680) + 2 a reduced ferredoxin [iron-sulfur] cluster (MNXM169) + 2 H(+) (MNXM1) = 2 an oxidized ferredoxin [iron-sulfur] cluster (MNXM178) + chlorophyll a (MNXM736584) + H2O (WATER)
Mass and charge balanced.
Compounds:
- 7(1)-hydroxychlorophyll a (MNXM1107680; chebi:83377), C55H71MgN4O6, charge -1, SMILES C=CC1=C(C)C2=CC3=[N+]4C(=C5C6=C(C(=O)[C-]5C(=O)OC)C(C)=C5C=C7C(CC)=C(CO)C8=[N+]7[Mg-2]4(N2C1=C8)N56)[C@@H](CCC(=O)OC/C=C(\C)CCC[C@H](C)CCC[C@H](C)CCCC(C)C)[C@@H]3C
- a reduced ferredoxin [iron-sulfur] cluster (MNXM169; metacycM:Reduced-ferredoxins), Fe2S2*8, charge 1, SMILES [*][*][Fe+2]1([*][*])[S-2][Fe+3]([*][*])([*][*])[S-2]1
- H(+) (MNXM1; mnx:PROTON), H, charge 1, SMILES [H+]
- an oxidized ferredoxin [iron-sulfur] cluster (MNXM178; metacycM:Oxidized-ferredoxins), Fe2S2*8, charge 2, SMILES [*][*][Fe+3]1([*][*])[S-2][Fe+3]([*][*])([*][*])[S-2]1
- chlorophyll a (MNXM736584; metacycM:CHLOROPHYLL-A), C55H71MgN4O5, charge -1, SMILES C=CC1=C2C=C3C(C)=C(CC)C4=N3~[Mg]35N2C(=C1C)C=C1[C@@H](C)[C@H](CCC(=O)OC/C=C(\C)CCC[C@H](C)CCC[C@H](C)CCCC(C)C)C(=N1~3)C1=C2C(=C(C)C(=C4)N25)C(=O)[C-]1C(=O)OC
- H2O (WATER; mnx:WATER), H2O, charge 0, SMILES [H]O[H]
EC numbers: 1.17.7.2 (7-hydroxymethyl chlorophyll a reductase)

The same reaction in each source database:
- MetaCyc RXN-7679: chlorophyll a + 2 an oxidized ferredoxin [iron-sulfur] cluster + H2O <= 71-hydroxychlorophyll a + 2 a reduced ferredoxin [iron-sulfur] cluster + 2 H+
